KdgR - Pasteurellales
Pasteurellales, RegPrecise 3

Biological process: Pectin and polygalacturonate utlization
Effector: 2-keto-3-deoxygluconate
Regulator family: IclR
Regulator type: Transcription factor
Regulation mode: repressor
Genomes: Mannheimia succiniciproducens MBEL55E (13 genes); Actinobacillus succinogenes 130Z (13 genes)
Most common sites: TAATAAAATAAAACATTATTT, AAATAAAACATTATTTCAAAT, AATTAAAATAATGTTTTATTT, AAATAAAACAATGTTTTAAAT, ATTAAAAATAAAATTTTAGAA, TTTTAAAATATTGTTTTATTT

Regulated gene orthologs, most conserved first:
- pelX (Exopolygalacturonate lyase (EC 4.2.2.9)): 2 of 2 genomes (MS1742, Asuc_1469)
- oglP (predicted oligogalacturonate TRAP transporter, substrate-binding subunit): 2 of 2 genomes (MS0698, Asuc_1923)
- oglQ (predicted oligogalacturonate TRAP transporter, small transmembrane subunit): 2 of 2 genomes (MS0697, Asuc_1922)
- oglM (predicted oligogalacturonate TRAP transporter, large transmembrane subunit): 2 of 2 genomes (MS0696, Asuc_1921)
- togX (predicted oligogalacturonate transporter): 2 of 2 genomes (MS1741, Asuc_1468)
- ogl (Oligogalacturonate lyase (EC 4.2.2.6)): 2 of 2 genomes (MS1740, Asuc_1467)
- oglO (predicted oligogalacturonate-specific outer membrane porin): 2 of 2 genomes (MS0561, Asuc_1477)
- kdgR (2-keto-3-deoxygluconate regulator, IclR family): 2 of 2 genomes (MS0562, Asuc_1475)
- kduD (2-deoxy-D-gluconate 3-dehydrogenase (EC 1.1.1.125)): 2 of 2 genomes (MS0563, Asuc_1474)
- spiX (predicted 4-deoxy-L-threo-5-hexosulose-uronate ketol-isomerase (EC 5.3.1.17)): 2 of 2 genomes (MS0564, Asuc_1473)
- kdgK (2-dehydro-3-deoxygluconate kinase (EC 2.7.1.45)): 2 of 2 genomes (MS0565, Asuc_1472)
- eda (2-dehydro-3-deoxyphosphogluconate aldolase (EC 4.1.2.14)): 2 of 2 genomes (MS0566, Asuc_1471)
- kdgF (Pectin degradation protein): 2 of 2 genomes (MS0567, Asuc_1470)
